all trans Decaprenyl diphosphate (cpd02746) in ModelSEED biochemistry

formula C50H81O7P2, charge -3, mass 856.0; SMILES CC(C)=CCC/C(C)=C/CC/C(C)=C/CC/C(C)=C\CC/C(C)=C\CC/C(C)=C\CC/C(C)=C\CC/C(C)=C\CC/C(C)=C\CC/C(C)=C\COP(=O)([O-])OP(=O)([O-])[O-]; InChIKey FSCYHDCTHRVSKN-UNOAJODNSA-K

Synonyms: decaprenyl diphosphate; decaprenyl pyrophosphate; decaprenyl-PP; di-trans,poly-cis-decaprenyl diphosphate; di-trans,poly-cis-Decaprenyl diphosphate; di-trans-poly-cis-decaprenyl diphosphate; ditrans,heptacis-Decaprenyl diphosphate

KEGG C04509; MetaCyc CPD-9452; BiGG decdp

Formed in:
- 7 Isopentenyldiphosphate + Farnesyldiphosphate => 7 PPi + all trans Decaprenyl diphosphate (rxn10785, EC 2.5.1.91)
- Isopentenyldiphosphate + ditrans,hexacis-Nonaprenyl diphosphate => PPi + all trans Decaprenyl diphosphate (rxn13957, EC 2.5.1.-, 2.5.1.31)
- Isopentenyldiphosphate + Solanesyl diphosphate => PPi + all trans Decaprenyl diphosphate (rxn14012, EC 2.5.1.-)
Consumed in:
- Isopentenyldiphosphate + all trans Decaprenyl diphosphate => PPi + Bactoprenyl diphosphate (rxn05030, EC 2.5.1.-, 2.5.1.31)
- H2O + all trans Decaprenyl diphosphate <=> Phosphate + (E,E,E,E,E,E,E,Z,Z) decaprenyl phosphate (rxn10783)